Causal activity model. Organism: Danio rerio.

1. activity of ythdf2 [genetic interaction: PMID 33378672]
   is causally upstream of or within female gonad development [genetic interaction: PMID 33378672]

2. activity of ythdf3 [genetic interaction: PMID 33378672]
   is causally upstream of or within female gonad development [genetic interaction: PMID 33378672]

Gene products: ythdf2, ythdf3

Model: female gonad development enabled by ythdf2 Drer